Reaction: Succinyl-CoA + D-Glutamate <-> Coenzyme A + N-Succinyl-D-glutamate (SABIO-RK)
MetaNetX Reaction: MNXR133976

Geobacillus kaustophilus: Acyltransferases (EC 2.3.1), GK0925 (Q5L1H0). Source: Evolution of enzymatic activities in the enolase superfamily: N-succinylamino acid racemase and a new pathway for the irreversible conversion of D- to L-amino acids (PMID 16584181).
  - D-Glutamate + Succinyl-CoA => N-Succinyl-D-glutamate + Coenzyme A